Biosynthesis of cyclothiazomycin b1 in Streptomyces mobaraensis NBRC 13819 = DSM 40847

Organism: Streptomyces mobaraensis NBRC 13819 = DSM 40847 (NCBI taxon 1223523)
Biosynthetic class: ribosomal, RiPP (RiPP type Thiopeptide)
Locus: AORZ01000028.1, positions 35019-50744
Annotation: completeness unknown, quality questionable.

Compounds
- cyclothiazomycin b1: C61H69N21O13S7, 1527.3429 Da; SMILES [H][C@]12CSC(=N1)C1=CSC(=N1)C1=CSC(=N1)C(=C)NC(=O)[C@@]1([H])CSC(=N1)C1=CSC(=N1)C1=CC=C3C(=N1)[C@H](C)NC(=O)[C@]1([H])CCCN1C(=O)\C(NC(=O)CNC(=O)[C@H](CCCNC(N)=N)NC(=O)C(C)(NC(=O)\C(NC(=O)C1CSC(=N1)[C@H](CC(N)=O)NC3=O)=C\C)SC[C@H](NC2=O)C(O)=O)=C\C; bioactivity: antibacterial, antifungal; database ids npatlas:NPA09917

Genes, in cluster order
- H340_11735 (EMF00378.1; 636 aa, + strand): hypothetical protein. predicted role: biosynthetic; domains Thiopeptide_F_RRE, Heterocycloanthracin_C_RRE
- H340_11740 (EMF00379.1; 643 aa, + strand): NADH oxidase. predicted role: biosynthetic; domains PF00881
- H340_11745 (EMF00380.1; 60 aa, + strand): hypothetical protein
- H340_11750 (EMF00381.1; 647 aa, + strand): hypothetical protein. predicted role: biosynthetic; domains YcaO, TIGR03604
- H340_11755 (EMF00382.1; 865 aa, + strand): Lanthionine biosynthesis protein. predicted role: biosynthetic; domains Lant_dehydr_N
- H340_11760 (EMF00383.1; 339 aa, + strand): Lantibiotic biosynthesis protein. predicted role: biosynthetic; domains Lant_dehydr_C
- H340_11765 (EMF00384.1; 397 aa, + strand): hypothetical protein. predicted role: biosynthetic; domains Lant_dehydr_C
- H340_11770 (EMF00385.1; 269 aa, + strand): hypothetical protein
- H340_11775 (EMF00386.1; 181 aa, - strand): hypothetical protein
- H340_11780 (EMF00387.1; 935 aa, - strand): LuxR family transcriptional regulator. predicted role: regulatory

References: PMID 24937678, PMID 21885289, PMID 17010619